RHEA:50104: tetradecanoyl-CoA + taurine = N-tetradecanoyl-taurine + CoA + H(+)

Left side:
- tetradecanoyl-CoA [myristoyl-CoA(4−)]: CHEBI:57385; formula C35H58N7O17P3S, charge -4; SMILES CCCCCCCCCCCCCC(=O)SCCNC(=O)CCNC(=O)[C@H](O)C(C)(C)COP(=O)([O-])OP(=O)([O-])OC[C@H]1O[C@@H](n2cnc3c(N)ncnc32)[C@H](O)[C@@H]1OP(=O)([O-])[O-]
- taurine [taurine zwitterion]: CHEBI:507393; formula C2H7NO3S, charge 0; SMILES [NH3+]CCS(=O)(=O)[O-]
Right side:
- N-tetradecanoyl-taurine [N-tetradecanoyltaurine(1−)]: CHEBI:132043; formula C16H32NO4S, charge -1; SMILES CCCCCCCCCCCCCC(=O)NCCS(=O)(=O)[O-]
- CoA [coenzyme A(4−)]: CHEBI:57287; formula C21H32N7O16P3S, charge -4; SMILES CC(C)(COP(=O)([O-])OP(=O)([O-])OC[C@H]1O[C@@H](n2cnc3c(N)ncnc32)[C@H](O)[C@@H]1OP(=O)([O-])[O-])[C@@H](O)C(=O)NCCC(=O)NCCS
- H(+) [hydron]: CHEBI:15378; formula H, charge 1; SMILES [H+]
Reaction SMILES (left to right): CCCCCCCCCCCCCC(=O)SCCNC(=O)CCNC(=O)[C@H](O)C(C)(C)COP(=O)([O-])OP(=O)([O-])OC[C@H]1O[C@@H](N2C=NC3=C2N=CN=C3N)[C@H](O)[C@@H]1OP(=O)([O-])[O-].[NH3+]CCS(=O)(=O)[O-]>>CCCCCCCCCCCCCC(=O)NCCS(=O)(=O)[O-].CC(C)(COP(=O)([O-])OP(=O)([O-])OC[C@H]1O[C@@H](N2C=NC3=C2N=CN=C3N)[C@H](O)[C@@H]1OP(=O)([O-])[O-])[C@@H](O)C(=O)NCCC(=O)NCCS.[H+]
Status: approved, chemically balanced.
Specific form of: a fatty acyl-CoA + taurine = an N-fatty acyl-taurine + CoA + H(+) (RHEA:50092)

Enzymes curated in Swiss-Prot (1 proteins, 1 organisms):
- Mus musculus (Mouse): Acnat1, Acyl-coenzyme A amino acid N-acyltransferase 1 (A2AKK5; experimental; PMID:17116739)

Literature: PMID:17116739
